Amyloid-beta protein 40/42 oligomeric complex
Organism: Rattus norvegicus
Complex Portal accession: CPX-1184
Also called: fibrillar amyloid-beta oligomer; Annular protofibril complex; Amyloid-beta fibrils; beta-amyloid protein 40/42 heterooligomer; beta-amyloid protein 40/42 complex; beta-amyloid-40/42 complex; beta amyloid protein 40/42 complex; amyloid-beta-40/42 complex; amyloid beta protein 40/42 complex; amyloid-beta protein 40/42 heterooligomer; amyloid-beta-40/42 heterooligomer; amyloid beta protein 40/42 heterooligomer; beta-amyloid-40/42 heterooligomer; beta amyloid protein 40/42 heterooligomer; Abeta protein 40/42 complex; Type 1 amyloid-beta oligomer; ADDL complex; pre-fibrillar amyloid-beta oligomer; prefibrillar amyloid-beta oligomer; Type 2 amyloid-beta oligomer
Assembly: Heterooligomer

Protein complex involved in modulation of signaling and synaptic function in the brain, predominantly in the cerebral cortex and hippocampus. May have a role in depressing synaptic activity thus preventing excitotoxicity. Influences synaptic plasticity through various receptors, including NMDAR, mGluR and alpha7 nicotinic acetylcholine receptors (CPX-233). Mediates dendritic spine loss leading to decreased synapse density, inhibition of long-term potentiation (LTP), enhancement of long-term depression (LTD), excessive calcium influx, mitochondrial impairment, endoplasmic reticulum stress and activation of apoptotic processes. May bind plasma membrane lipids affecting their stability and leading to cytotoxicity. May affect metal ion homeostasis by chelating synaptic copper, zinc or iron ions. Oligomers of protein 42 only may have positive neurogenetic effects by activating synaptic protein kinases. Mostly found in the extracellular space with a small proportion occurring as membrane-bound species. Dimers (CPX-1108) and oligomers of soluble amyloid-beta peptides are the main pathogenic species linked to Alzheimer's disease. Cellular prion protein (PrPC/Prnp, P13852) binds amyloid-beta oligomers mediating their synaptic dysfunction. Insoluble fibrils and plaques form during the latter stages of the disease. Chaperones, such as alphaB-crystallins or clusterin (P05371), bind to misfolded oligomeric species and form long-lived complexes, thereby preventing both their further growth into fibrils and their dissociation into synaptotoxic dimers. Amyloid-beta peptide may act as transcription factor for its own precursor protein APP and its cleavage enzyme BACE1 (P56819) initiating a positive feedback mechanism that ultimately leads to amyloidogenesis and Alzheimer's disease.

Properties: Many forms of amyloid-beta oligomers exist in a dynamic equilibrium: from low-n amyloid-beta oligomer complexes such as dimers and trimers to high-n amyloid-beta oligomer complexes, such as pre-fibrilar and fibrilar oligomers to inactive fibrils. Pre-fibrilar oligomers form random coils and beta-turns and fibrils and oligomeric fibrils form anti-parallel beta-sheets. The oligomers are inherently thermodynamically more stable than the dimers.

Gene Ontology: metal ion binding (GO:0046872); amyloid-beta complex (GO:0106003); extracellular space (GO:0005615); plasma membrane (GO:0005886); negative regulation of dendritic spine maintenance (GO:1902951); negative regulation of long-term synaptic potentiation (GO:1900272); positive regulation of long term synaptic depression (GO:1900454); regulation of MAPK cascade (GO:0043408); positive regulation of neuron differentiation (GO:0045666)

Components:
- App processed chain (Amyloid-beta precursor protein, UniProt P08592-PRO_0000000163)
- App processed chain (Amyloid-beta precursor protein, UniProt P08592-PRO_0000000164)

Evidence: biological system reconstruction evidence based on homology evidence used in manual assertion (ECO:0005610)
References: PMID 15190117, PMID 23106396, PMID 26719327, PMID 26898943, PMID 18568035, PMID 28197076, PMID 21593310, PMID 22820466, PMID 19242475, PMID 18216187